Reaction: alpha-D-ribofuranose 5-phosphate + D-xylulose 5-phosphate = D-glyceraldehyde 3-phosphate + 2 H(+) + D-sedoheptulose 7-phosphate
Mass and charge balanced.
Compounds:
- alpha-D-ribofuranose 5-phosphate (MNXM1363910; chebi:18189), C5H11O8P, charge 0, SMILES O=P(O)(O)OC[C@H]1O[C@H](O)[C@H](O)[C@@H]1O
- D-xylulose 5-phosphate (MNXM186; chebi:57737), C5H9O8P, charge -2, SMILES O=C(CO)[C@@H](O)[C@H](O)COP(=O)([O-])[O-]
- D-glyceraldehyde 3-phosphate (MNXM1372045; chebi:59776), C3H5O6P, charge -2, SMILES O=C[C@H](O)COP(=O)([O-])[O-]
- H(+) (MNXM1; mnx:PROTON), H, charge 1, SMILES [H+]
- D-sedoheptulose 7-phosphate (MNXM733314; chebi:57483), C7H13O10P, charge -2, SMILES O=C(CO)[C@@H](O)[C@H](O)[C@H](O)[C@H](O)COP(=O)([O-])[O-]

The same reaction in each source database:
- KEGG: Sedoheptulose 7-phosphate + D-Glyceraldehyde 3-phosphate <=> D-Ribose 5-phosphate + D-Xylulose 5-phosphate
- ModelSEED: Glyceraldehyde3-phosphate + Sedoheptulose7-phosphate = ribose-5-phosphate + D-Xylulose5-phosphate
- ModelSEED: Glyceraldehyde3-phosphate + Sedoheptulose7-phosphate = D-Xylulose5-phosphate + alpha-D-Ribose 5-phosphate
- ModelSEED: D-Xylulose5-phosphate + alpha-D-Ribose 5-phosphate = Glyceraldehyde3-phosphate + Sedoheptulose7-phosphate

Names: sedoheptulose-7-phosphate:D-glyceraldehyde-3-phosphate glycolaldehyde transferase; Sedoheptulose-7-phosphate:D-glyceraldehyde-3-phosphate glycolaldehyde transferase; R01641; Sedoheptulose-7-phosphate:D-glyceraldehyde-3-phosphate; TKT1; glycolaldehyde transferase; glycolaldehydetransferase; sedoheptulose-7-phosphate:D-glyceraldehyde-3-phosphate glycolaldehydetransferase; transketolase; transketolase (ribose-5p); 1TRANSKETO-RXN.d; R_TKT1h
EC numbers: 2.2.1.1 (transketolase)
Source identifiers: KEGG R01641, ModelSEED rxn01200, ModelSEED rxn15228, ModelSEED rxn27495, ModelSEED rxn34273
MetaNetX MNXR152015
